Butoctamide semisuccinate (JAN)
KEGG drug D01498
Also called: Butoctamide hydrogen succinate; Listomin S (TN)

Properties:
- Formula: C16H29NO5
- Exact mass: 315.2046
- Mol weight: 315.40

Efficacy:
- Hypnotic

Comment:
- non-barbiturates
- Same as: C12946

Cross-references:
- CAS: 32838-28-1
- PubChem: 7848561
- ChEBI: 31326
- LigandBox: D01498
- J-GLOBAL: J22.674B
